CNKSR2 (Homo sapiens): relations recorded in Comparative Toxicogenomics Database
Pathway Commons computed the links between genes from records about chemicals. Many just mean that two genes share a chemical or a treatment in the cited papers.

CNKSR2 has its expression controlled by NOG [PMID 27188386].
CNKSR2 is affected by (+)-catechin [PMID 24763279]; (-)-demecolcine [PMID 23649840]; (-)-epigallocatechin 3-gallate [PMID 22079256]; 17beta-hydroxy-5alpha-androstan-3-one [PMID 29581250]; Copper [PMID 20971185]; FR900359 [PMID 37730182]; N(alpha)-methyl-L-tryptophan [PMID 31054353]; N-Nitrosopyrrolidine [PMID 32234424]; O-methyleugenol [PMID 32234424]; Vincristine [PMID 23649840]; aflatoxin B1 [PMID 27153756]; all-trans-retinoic acid [PMID 21934132]; aristolochic acid A [PMID 33212167]; belinostat [PMID 27188386]; benzo[a]pyrene [PMID 27901495]; chromium(6+) [PMID 30690063]; cisplatin [PMID 27392435]; cocaine [PMID 15009677]; diazinon [PMID 22964155]; dorsomorphin [PMID 27188386]; entinostat [PMID 26272509, 27188386]; ethyl methanesulfonate [PMID 23649840]; formaldehyde [PMID 23649840]; hydroquinone O-beta-D-glucopyranoside [PMID 17103032]; kojic acid [PMID 16595896].
CNKSR2 is affected by mercury dibromide [PMID 26272509, 27188386]; methotrexate [PMID 24449571]; methylmercury chloride [PMID 23179753]; nickel atom [PMID 24768652, 25583101]; p-chloromercuribenzoic acid [PMID 26272509, 27188386]; panobinostat [PMID 26272509, 27188386]; paracetamol [PMID 26690555]; perfluorononanoic acid [PMID 32588087]; permethrin [PMID 37047231]; phenylmercury acetate [PMID 26272509, 27188386]; potassium chromate [PMID 22079256, 22714537]; sunitinib [PMID 31533062]; trichostatin A [PMID 24935251, 26272509, 27188386]; triclosan [PMID 30510588]; valproic acid [PMID 23179753, 24383497, 24935251, 25979313, 26272509, 27188386 and 2 more]; vorinostat [PMID 26272509, 27188386].